Metabolic Pathways
Rostock disease maps (immune cells, liver, lysosome). Organism: Homo sapiens.

Reactions and influences:
1. galactose [Hepatocyte] + atp [Hepatocyte] => galactose-1-phosphate [Hepatocyte] + adp [Hepatocyte] (catalysed by galactokinase (GALK1:GALK2) {Family} [Hepatocyte])
2. 1,3-bisphosphoglycerate [Hepatocyte] + adp [Hepatocyte] => 3-phosphoglycerate [Hepatocyte] + atp [Hepatocyte] (catalysed by phosphoglycerate kinase (PGK1:PGK2) {Family} [Hepatocyte])
3. phosphoenolpyruvate [Hepatocyte] + adp [Hepatocyte] => pyruvate [Hepatocyte] + atp [Hepatocyte] + glycolysis [Hepatocyte] (catalysed by pyruvate kinase (PKLR:PKM2) {Family} [Hepatocyte])
4. succinyl-coa [Hepatocyte] + gdp [Hepatocyte] + adp [Hepatocyte] => succinate [Hepatocyte] + gtp [Hepatocyte] + atp [Hepatocyte] (catalysed by gdp-forming sucl (SUCLG1:SUCLG2) [Hepatocyte], SUCLA2 [Hepatocyte])
5. glucose [Hepatocyte] + atp [Hepatocyte] => glucose-6-phosphate [Hepatocyte] + adp [Hepatocyte] (catalysed by hexokinase (HK1:HK2:HK3) {Family} [Hepatocyte], GCK [Hepatocyte])
6. fructose-6-phosphate [Hepatocyte] + atp [Hepatocyte] => fructose-1,6-bisphosphate [Hepatocyte] + adp [Hepatocyte] (catalysed by phosphofructokinase 1 (PFKL:PFKM:PFKB) {Family} [Hepatocyte])
7. fructose [Hepatocyte] + atp [Hepatocyte] => fructose-6-phosphate [Hepatocyte] + adp [Hepatocyte] (catalysed by hexokinase (HK1:HK2:HK3) {Family} [Hepatocyte])
8. fructose [Hepatocyte] + atp [Hepatocyte] => fructose-1-phosphate [Hepatocyte] + adp [Hepatocyte] (catalysed by KHK [Hepatocyte])
9. mannose [Hepatocyte] + atp [Hepatocyte] => mannose-6-phosphate [Hepatocyte] + adp [Hepatocyte] (catalysed by hexokinase (HK1:HK2:HK3) {Family} [Hepatocyte])
10. glycerol [Hepatocyte] + atp [Hepatocyte] => glycerol-3-phosphate [Hepatocyte] + adp [Hepatocyte] (catalysed by GK [Hepatocyte])
11. glyceraldehyde [Hepatocyte] + atp [Hepatocyte] => glyceralaldehyde-3-phosphate [Hepatocyte] + adp [Hepatocyte] (catalysed by TKFC [Hepatocyte])
12. acetyl-coa [Hepatocyte] + co2 [Hepatocyte] + atp [Hepatocyte] => malonyl-coa [Hepatocyte] + phosphate [Hepatocyte] + adp [Hepatocyte] (catalysed by acetyl-coa carboxylase (ACACA:ACACB) {Family} [Hepatocyte])
13. Fatty Acid + atp [Hepatocyte] + coa [Hepatocyte] => acyl-coa [Hepatocyte] + diphosphate [Hepatocyte] + amp [Hepatocyte] + fatty acid synthesis [Hepatocyte] (catalysed by acyl-coa-synthethase (ACSM1:ACSM2A:ACSM2B:ACSM3:ACSM5:ACSM6:ACSM4) {Family} [Hepatocyte])
14. citrate [Hepatocyte] + atp [Hepatocyte] + coa [Hepatocyte] => acetyl-coa [Hepatocyte] + phosphate [Hepatocyte] + adp [Hepatocyte] (catalysed by ACLY [Hepatocyte])
15. glucose-6-phosphate [Hepatocyte] + h2o [Hepatocyte] => glucose [Hepatocyte] + phosphate [Hepatocyte] + gluconeogenese [Hepatocyte] (catalysed by glucose-6-phosphatase (G6PC:G6PC2:G6PC3) {Family} [Hepatocyte])
16. glucose-6-phosphate [Hepatocyte] + nadp+ [Hepatocyte] => 6-phosphogluconolactone [Hepatocyte] + nadph [Hepatocyte] (catalysed by G6PD [Hepatocyte])
17. glucose-6-phosphate [Hepatocyte] => fructose-6-phosphate [Hepatocyte] (catalysed by GPI [Hepatocyte])
18. glucose-6-phosphate [Hepatocyte] => glucose-1-phosphate [Hepatocyte] (catalysed by phosphoglucomutase (PGM1:PGM2:PGM3:PGM5) {Family} [Hepatocyte])
19. gluconeogenese [Hepatocyte] inhibits glycolysis [Hepatocyte]
20. glycolysis [Hepatocyte] inhibits gluconeogenese [Hepatocyte]
21. glycogen [Hepatocyte] + phosphate [Hepatocyte] => glucose-1-phosphate [Hepatocyte] + glycogenolyse [Hepatocyte] (catalysed by glycogen phophorylase (PYGM:PYGL:PYGB) {Family} [Hepatocyte])
22. glycogenolyse [Hepatocyte] inhibits glycogen synthesis [Hepatocyte]
23. glycogen synthesis [Hepatocyte] inhibits glycogenolyse [Hepatocyte]
24. glucose [Hepatocyte] + nadph [Hepatocyte] => sorbitol [Hepatocyte] + nadp+ [Hepatocyte] (catalysed by AKR1B1 [Hepatocyte])
25. 6-phosphogluconate [Hepatocyte] + nadp+ [Hepatocyte] => fibulose-5-phosphate [Hepatocyte] + nadph [Hepatocyte] + co2 [Hepatocyte] (catalysed by PGD [Hepatocyte])
26. acetaldehyde [Hepatocyte] + nadp+ [Hepatocyte] => acetate [Hepatocyte] + nadph [Hepatocyte] (catalysed by aldehyde dehydrogenase (ALDH1A1:ALDH1A2:ALDH1A3:ALDH1B1:ALDH1L1:ALDH1L2:ADH2:ADH3A1:ADH3A2:ADH3B1:ADH3B2:ADH4A1:ADH5A1:ADH6A1:ADH7A1:ADH8A1:ADH9A1:ADH16A1:ADH18A1) {Family} [Hepatocyte])
27. malate [Hepatocyte] + nadp+ [Hepatocyte] => pyruvate [Hepatocyte] + nadph [Hepatocyte] (catalysed by ME1 [Hepatocyte])
28. isocitrate [Hepatocyte] + nadp+ [Hepatocyte] => alpha-ketogluatarate [Hepatocyte] + nadph [Hepatocyte] (catalysed by isocitrate dehydrogenase (IDH1:IDH2) [Hepatocyte])
29. gutamate [Hepatocyte] + h2o [Hepatocyte] + nadp+ [Hepatocyte] => alpha-ketogluatarate [Hepatocyte] + ammonium [Hepatocyte] + nadph [Hepatocyte] (catalysed by glutamate dehydrogenase (GLUD1:GLUD2) {Family} [Hepatocyte])
30. acetoacetyl-acp [Hepatocyte] + nadph [Hepatocyte] => 3-β-hydroxybutyryl-acp [Hepatocyte] + nadp+ [Hepatocyte] (catalysed by HSD17B8 [Hepatocyte])
31. beutenonyl-acp [Hepatocyte] + nadph [Hepatocyte] => fatty acids (Butyryl-ACP:Fatty Acid) {family} [Hepatocyte] + nadp+ [Hepatocyte] (catalysed by MECR [Hepatocyte])
32. 3-β-hydroxybutyryl-acp [Hepatocyte] => beutenonyl-acp [Hepatocyte] + h2o [Hepatocyte] (catalysed by EHHADH [Hepatocyte])
33. 6-phosphogluconolactone [Hepatocyte] + h2o [Hepatocyte] => 6-phosphogluconate [Hepatocyte] + hydron [Hepatocyte] (catalysed by PGLS [Hepatocyte])
34. fructose-1,6-bisphosphate [Hepatocyte] + h2o [Hepatocyte] => fructose-6-phosphate [Hepatocyte] + phosphate [Hepatocyte] (catalysed by fructose-1,6-bisphosphatases (FBP1:FBP2) {Family} [Hepatocyte])
35. udp-glucose [Hepatocyte] + nad+ [Hepatocyte] + h2o [Hepatocyte] => udp-glucuronate [Hepatocyte] + nadh [Hepatocyte] (catalysed by UGDH [Hepatocyte])
36. oxalacetate [Hepatocyte] + acetyl-coa [Hepatocyte] + h2o [Hepatocyte] => citrate [Hepatocyte] + coa [Hepatocyte] (catalysed by CS [Hepatocyte])
37. aconitate [Hepatocyte] + h2o [Hepatocyte] => isocitrate [Hepatocyte] (catalysed by aconitase (ACO1:ACO2) {Family} [Hepatocyte])
38. fumarate [Hepatocyte] + h2o [Hepatocyte] => malate [Hepatocyte] (catalysed by FH [Hepatocyte])
39. enoyl-coa [Hepatocyte] + h2o [Hepatocyte] => hydroxyacyl-coa [Hepatocyte] (catalysed by EHHADH [Hepatocyte])
40. gutamate [Hepatocyte] + h2o [Hepatocyte] + nad+ [Hepatocyte] => alpha-ketogluatarate [Hepatocyte] + nadh [Hepatocyte] + ammonium [Hepatocyte]
41. fructose-6-phosphate [Hepatocyte] => fructose-2,6-bisphosphate [Hepatocyte] (catalysed by 6-phosphofructo-2-kinases/fructose-2,6-biphosphatases (PFKFB1:PFKFB2:PFKFB3:PFKFB4) {Family} [Hepatocyte])
42. fructose-2,6-bisphosphate [Hepatocyte] => fructose-6-phosphate [Hepatocyte] (catalysed by 6-phosphofructo-2-kinases/fructose-2,6-biphosphatases (PFKFB1 {phosphorylated}:PFKFB2 {phosphorylated}:PFKFB3 {phosphorylated}:PFKFB4 {phosphorylated}) {Family} [Hepatocyte])
43. fructose-2,6-bisphosphate [Hepatocyte] activates phosphofructokinase 1 (PFKL:PFKM:PFKB) {Family} [Hepatocyte]
44. glyceralaldehyde-3-phosphate [Hepatocyte] + nadh [Hepatocyte] => dihydroxyacetone-phosphate [Hepatocyte] + nad+ [Hepatocyte] (catalysed by GPD1 [Hepatocyte])
45. acetaldehyde [Hepatocyte] + nadh [Hepatocyte] => ethanol [Hepatocyte] + nad+ [Hepatocyte] (catalysed by alcohol dehydrogenase (ADH1A:ADH1B:ADH1C:ADH4:ADH5:ADH6:ADH7) {Family} [Hepatocyte])
46. glyceralaldehyde-3-phosphate [Hepatocyte] + nad+ [Hepatocyte] + phosphate [Hepatocyte] => 1,3-bisphosphoglycerate [Hepatocyte] + nadh [Hepatocyte] (catalysed by GAPDH [Hepatocyte])
47. dihydroxyacetone-phosphate [Hepatocyte] + nad+ [Hepatocyte] => glyceralaldehyde-3-phosphate [Hepatocyte] + nadh [Hepatocyte] (catalysed by GPD2 [Hepatocyte])
48. 3-phosphoglycerate [Hepatocyte] + nad+ [Hepatocyte] => 3-phospho-hydroxy-pyruvate [Hepatocyte] + nadh [Hepatocyte] (catalysed by PHGDH [Hepatocyte])
49. acetaldehyde [Hepatocyte] + nad+ [Hepatocyte] => acetate [Hepatocyte] + nadh [Hepatocyte] (catalysed by aldehyde dehydrogenase (ALDH1A1:ALDH1A2:ALDH1A3:ALDH1B1:ALDH1L1:ALDH1L2:ADH2:ADH3A1:ADH3A2:ADH3B1:ADH3B2:ADH4A1:ADH5A1:ADH6A1:ADH7A1:ADH8A1:ADH9A1:ADH16A1:ADH18A1) {Family} [Hepatocyte])
50. lactate [Hepatocyte] + nad+ [Hepatocyte] => pyruvate [Hepatocyte] + nadh [Hepatocyte] (catalysed by lactate dehydrogenase (LDHA:LDHB:LDHC) {Family} [Hepatocyte])
51. glycin [Hepatocyte] + nad+ [Hepatocyte] => methylene-fh4 [Hepatocyte] + nh4 [Hepatocyte] + co2 [Hepatocyte] + nadh [Hepatocyte] (catalysed by glycine decarboxylase complex (GCST:GLDC:GCSL:GCSH) [Hepatocyte])
52. pyruvate [Hepatocyte] + nad+ [Hepatocyte] => acetyl-coa [Hepatocyte] + nadh [Hepatocyte] + co2 [Hepatocyte] (catalysed by pyruvate dehydrogenase 1 (PDHA1:PDHB) [Hepatocyte], pyruvate dehydrogenase 2 (PDHB:PDHA1) [Hepatocyte])
53. isocitrate [Hepatocyte] + nad+ [Hepatocyte] => alpha-ketogluatarate [Hepatocyte] + nadh [Hepatocyte] (catalysed by isocitrate dehydrogenase 2 (IDH3A:IDH3B:IDH3C) [Hepatocyte])
54. alpha-ketogluatarate [Hepatocyte] + nad+ [Hepatocyte] => succinyl-coa [Hepatocyte] + co2 [Hepatocyte] + nadh [Hepatocyte] (catalysed by OGDH [Hepatocyte])
55. malate [Hepatocyte] + nad+ [Hepatocyte] => oxalacetate [Hepatocyte] + nadh [Hepatocyte] (catalysed by MDH2 [Hepatocyte], MDH1 [Hepatocyte])
56. malate [Hepatocyte] + nad+ [Hepatocyte] => pyruvate [Hepatocyte] + nadh [Hepatocyte] (catalysed by malic enzyme (ME2:ME3) {Family} [Hepatocyte])
57. hydroxyacyl-coa [Hepatocyte] + nad+ [Hepatocyte] => ketoacyl-coa [Hepatocyte] + nadh [Hepatocyte] (catalysed by HADH [Hepatocyte])
58. β-hydroxybutyrat [Hepatocyte] + nad+ [Hepatocyte] => acetoacetate [Hepatocyte] + nadh [Hepatocyte] (catalysed by 3-hydroxybutyrate dehydrogenase (BDH1:BDH2) {Family} [Hepatocyte])
59. 1,3-bisphosphoglycerate [Hepatocyte] => 2,3-bisphosphoglycerate [Hepatocyte] (catalysed by BPGM [Hepatocyte])
60. 2,3-bisphosphoglycerate [Hepatocyte] => 3-phosphoglycerate [Hepatocyte]
61. 3-phosphoglycerate [Hepatocyte] => 2-phosphoglycerate [Hepatocyte] (catalysed by phosphoglyceratemutase (PGAM1:PGAM2) {Family} [Hepatocyte])
62. 2-phosphoglycerate [Hepatocyte] => phosphoenolpyruvate [Hepatocyte] + h2o [Hepatocyte] (catalysed by enolase (ENO1:ENO2:ENO3) {Family} [Hepatocyte])
63. sedoheptulose-7-phosphate [Hepatocyte] + glyceralaldehyde-3-phosphate [Hepatocyte] => erythrose-4-phosphate [Hepatocyte] + fructose-6-phosphate [Hepatocyte] (several steps; catalysed by TALDO1 [Hepatocyte])
64. xylulosse-5-phosphate [Hepatocyte] + erythrose-4-phosphate [Hepatocyte] => fructose-6-phosphate [Hepatocyte] + glyceralaldehyde-3-phosphate [Hepatocyte] (several steps; catalysed by TKT [Hepatocyte])
65. 3-phospho-hydroxy-pyruvate [Hepatocyte] + glutamate [Hepatocyte] => 3-phosphoserine [Hepatocyte] + alpha-ketogluatarate [Hepatocyte] (several steps; catalysed by PSAT1 [Hepatocyte])
66. aspartate [Hepatocyte] + alpha-ketogluatarate [Hepatocyte] => oxalacetate [Hepatocyte] + glutamate [Hepatocyte] (several steps; catalysed by GOT1 [Hepatocyte], GOT2 [Hepatocyte])
67. pyruvate [Hepatocyte] + glutamate [Hepatocyte] => alanin [Hepatocyte] + alpha-ketogluatarate [Hepatocyte] (several steps; catalysed by GPT [Hepatocyte])
68. oxalacetate [Hepatocyte] + gtp [Hepatocyte] => phosphoenolpyruvate [Hepatocyte] + co2 [Hepatocyte] + gdp [Hepatocyte] (catalysed by phosphoenolpyruvate carboxykinase (PCK1:PCK2) {Family} [Hepatocyte])
69. 3-phosphoserine [Hepatocyte] => serine [Hepatocyte]
70. serine [Hepatocyte] => pyruvate [Hepatocyte] + ammonia [Hepatocyte] (catalysed by SDS [Hepatocyte])
71. pyruvate [Hepatocyte] => acetaldehyde [Hepatocyte]
72. pyruvate [Hepatocyte] => oxalacetate [Hepatocyte]
73. glycin [Hepatocyte] + methylene-fh4 [Hepatocyte] => serine [Hepatocyte] + fh4 [Hepatocyte] (catalysed by serine hydroxymethyltransferase (SHMT1:SHMT2) {Family} [Hepatocyte])
74. malonyl-acp [Hepatocyte] + acetyl-coa [Hepatocyte] => acetoacetyl-acp [Hepatocyte] + coa [Hepatocyte] + co2 [Hepatocyte] (catalysed by OXSM [Hepatocyte])
75. acetyl-coa [Hepatocyte] => acetoacetyl-coa [Hepatocyte] + coa [Hepatocyte] (catalysed by acetyl-coenzyme a acetyltransferases (ACAT1:ACAT2) {Family} [Hepatocyte])
76. acetyl-coa [Hepatocyte] + acetoacetyl-coa [Hepatocyte] => hmg-coa [Hepatocyte] (association; catalysed by hydroxymethylglutaryl-coa synthase (HMGCS1:HMGCS2) {Family} [Hepatocyte])
77. acylcarnitin [Hepatocyte] + coa [Hepatocyte] => acyl-coa [Hepatocyte] + carnitin [Hepatocyte] (catalysed by CPT2 [Hepatocyte])
78. acyl-coa [Hepatocyte] + carnitin [Hepatocyte] => acylcarnitin [Hepatocyte] + coa [Hepatocyte] (catalysed by carnitin-acyltransferase 2 (CPT1A:CPT1B:CPT1C) {Family} [Hepatocyte])
79. acyl-coa [Hepatocyte] + fad [Hepatocyte] => enoyl-coa [Hepatocyte] + fadh2 [Hepatocyte] (catalysed by acyl-coa-dehydrogenase (ACADS:ACADM:ACADL:ACADVL) {Family} [Hepatocyte])
80. acyl-coa [Hepatocyte] + glycerol-3-phosphate [Hepatocyte] => lysophosphatidic acid [Hepatocyte] (catalysed by glycerol-3-phosphate acyltransferases (GPAM:GPAT2:GPAT3:GPAT4) {family} [Hepatocyte]; PMID 30523332)
81. lysophosphatidic acid [Hepatocyte] + acyl-coa [Hepatocyte] => phosphatidic acid [Hepatocyte] (catalysed by 1-acylglycerol-3-phosphates (AGPAT1:AGPAT2:AGPAT3:AGPAT4:AGPAT5) {family} [Hepatocyte]; PMID 30523332)
82. diacylglycerol [Hepatocyte] + acyl-coa [Hepatocyte] => TAG [Hepatocyte] (catalysed by diacylglycerol O-acyltransferases (DGAT1:DGAT2) {family} [Hepatocyte]; PMID 30523332)
83. phosphatidic acid [Hepatocyte] => diacylglycerol [Hepatocyte] (catalysed by phospholipid phosphatases (PLPP1:PLPP2:PLPP3) {family} [Hepatocyte]; PMID 30523332)
84. TAG [Hepatocyte] activates Lipogenesis [Hepatocyte]
85. hmg-coa [Hepatocyte] => acetoacetate [Hepatocyte] + acetyl-coa [Hepatocyte] (catalysed by HMGCL [Hepatocyte])
86. acetoacetate [Hepatocyte] + succinyl-coa [Hepatocyte] => acetoacetyl-coa [Hepatocyte] + succinat [Hepatocyte] (catalysed by 3-oxoacid coa-transferase (OXCT1:OXCT2) {Family} [Hepatocyte])
87. acetoacetate [Hepatocyte] => aceton [Hepatocyte] + co2 [Hepatocyte]
88. ketoacyl-coa [Hepatocyte] => acetyl-coa [Hepatocyte] + beta oxidation [Hepatocyte] (catalysed by 3-ketoacyl-thiolase (ACAA1:ACAA2) {Family} [Hepatocyte])
89. beta oxidation [Hepatocyte] inhibits fatty acid synthesis [Hepatocyte]
90. fatty acid synthesis [Hepatocyte] inhibits beta oxidation [Hepatocyte]
91. citrate [Hepatocyte] => aconitate [Hepatocyte] + h2o [Hepatocyte] (catalysed by aconitase (ACO1:ACO2) {Family} [Hepatocyte])
92. fibulose-5-phosphate [Hepatocyte] => xylulosse-5-phosphate [Hepatocyte] (catalysed by RPE [Hepatocyte])
93. fibulose-5-phosphate [Hepatocyte] => ribose-5-phosphate [Hepatocyte] (catalysed by RPIA [Hepatocyte])
94. xylulosse-5-phosphate [Hepatocyte] + ribose-5-phosphate [Hepatocyte] => glyceralaldehyde-3-phosphate [Hepatocyte] + sedoheptulose-7-phosphate [Hepatocyte] (several steps; catalysed by TKT [Hepatocyte])
95. sorbitol [Hepatocyte] => fructose [Hepatocyte] (catalysed by SORD [Hepatocyte])
96. fructose-1,6-bisphosphate [Hepatocyte] => glyceralaldehyde-3-phosphate [Hepatocyte] + dihydroxyacetone-phosphate [Hepatocyte] (cleavage; catalysed by ALDOA [Hepatocyte])
97. fructose-1-phosphate [Hepatocyte] => dihydroxyacetone-phosphate [Hepatocyte] + glyceraldehyde [Hepatocyte] (cleavage; catalysed by ALDOB [Hepatocyte])
98. glyceraldehyde [Hepatocyte] => glycerol [Hepatocyte]
99. mannose-6-phosphate [Hepatocyte] => fructose-6-phosphate [Hepatocyte] (catalysed by MPI [Hepatocyte])
100. glycerol-3-phosphate [Hepatocyte] => dihydroxyacetone-phosphate [Hepatocyte]
101. malonyl-coa [Hepatocyte] + acp [Hepatocyte] => malonyl-acp [Hepatocyte] + coa [Hepatocyte] (catalysed by MCAT [Hepatocyte])
102. Butyryl-ACP + malonyl-acp [Hepatocyte] => acetoacetyl-acp [Hepatocyte] + acp [Hepatocyte] (catalysed by OXSM [Hepatocyte])
103. succinate [Hepatocyte] + fad [Hepatocyte] => fumarate [Hepatocyte] + fadh2 [Hepatocyte] (catalysed by SDHA [Hepatocyte])
104. udp-glucose [Hepatocyte] + galactose-1-phosphate [Hepatocyte] => glucose-1-phosphate [Hepatocyte] + udp-galactose [Hepatocyte] (several steps; catalysed by GALT [Hepatocyte])
105. udp-galactose [Hepatocyte] => udp-glucose [Hepatocyte] (catalysed by GALE [Hepatocyte])
106. udp-glucose [Hepatocyte] => glycogen [Hepatocyte] + udp [Hepatocyte] + glycogen synthesis [Hepatocyte] (catalysed by glycogen synthase (GYS1:GYS2) {Family} [Hepatocyte])
107. lactose [Hepatocyte] + udp [Hepatocyte] => udp-galactose [Hepatocyte] + galactose [Hepatocyte]
108. PPP1R3 (PPP1R3B:PPP1R3G) {family} [Hepatocyte] activates glycogen synthase (GYS1:GYS2) {Family} [Hepatocyte] (PMID 30629617)
109. PPP1R3 (PPP1R3B:PPP1R3G) {family} [Hepatocyte] inhibits glycogen phophorylase (PYGM:PYGL:PYGB) {Family} [Hepatocyte] (PMID 30629617)
110. GCKR [Hepatocyte] inhibits GCK [Hepatocyte]
111. glucagon [Hepatocyte] activates protein kinase a (PRKACA:PRKACB:PRKACG:PRKAR1A:PRKAR1B:PRKAR2A:PRKAR2B) {Family} [Hepatocyte]
112. 6-phosphofructo-2-kinases/fructose-2,6-biphosphatases (PFKFB1:PFKFB2:PFKFB3:PFKFB4) {Family} [Hepatocyte] => 6-phosphofructo-2-kinases/fructose-2,6-biphosphatases (PFKFB1 {phosphorylated}:PFKFB2 {phosphorylated}:PFKFB3 {phosphorylated}:PFKFB4 {phosphorylated}) {Family} [Hepatocyte] (catalysed by protein kinase a (PRKACA:PRKACB:PRKACG:PRKAR1A:PRKAR1B:PRKAR2A:PRKAR2B) {Family} [Hepatocyte])
113. insulin [Hepatocyte] activates 6-phosphofructo-2-kinases/fructose-2,6-biphosphatases (PFKFB1:PFKFB2:PFKFB3:PFKFB4) {Family} [Hepatocyte]
114. threonine [Hepatocyte] => glycin [Hepatocyte]
115. β-hydroxybutyrat [Hepatocyte] activates ketogenic acid synthesis [Hepatocyte]
116. AA-CoA [Hepatocyte] + LPI [Hepatocyte] => AA-PI [Hepatocyte] (catalysed by MBOAT7 [Hepatocyte]; PMID 37605540)
117. AA-CoA [Hepatocyte] => AA [Hepatocyte] (PMID 37605540)
118. AA-PI [Hepatocyte] => LPI [Hepatocyte] (catalysed by phospholipase A2 [Hepatocyte]; PMID 37605540)
119. AA-PI [Hepatocyte] inhibits CDS (CDS1:CDS2) {family} [Hepatocyte ER]
120. palmitic acid [Hepatocyte ER] => CDP-DAG [Hepatocyte ER] (catalysed by CDS (CDS1:CDS2) {family} [Hepatocyte ER]; PMID 37605540)
121. CDP-DAG [Hepatocyte ER] => PI-OA [Hepatocyte] (catalysed by CDIPT [Hepatocyte ER]; PMID 37605540)
122. PI-OA [Hepatocyte] => diacylglycerol [Hepatocyte] (PMID 37605540)
123. (r)-methylmalonyl-coa [Hepatocyte] => succinyl-coa [Hepatocyte] (catalysed by MMUT [Hepatocyte])
124. (s)-methylmalonyl-coa [Hepatocyte] => (r)-methylmalonyl-coa [Hepatocyte] (catalysed by MCEE [Hepatocyte])
125. propionyl-coa [Hepatocyte] => (s)-methylmalonyl-coa [Hepatocyte] (catalysed by propionyl-coa carboxylase (PCCA:PCCB) {Family} [Hepatocyte])

Genes: ALDH1A1, ALDH1A2, ALDH1A3, ALDH1B1, ALDH1L1, ALDH1L2, ADH1B, G6PC1, G6PC2, G6PC3, FBP1, FBP2, PFKL, PFKM, PGK1, PGK2, PGAM1, PGAM2, ENO1, ENO2, ENO3, PFKFB1, PFKFB2, PFKFB3, PFKFB4, PKLR, PKM, PGM1, PGM2, PGM3, PGM5, GYS1, GYS2, PYGM, PYGL, PYGB, GALK1, GALK2, LDHA, LDHB, LDHC, PRKACA, PRKACB, PRKACG, PRKAR1A, PRKAR1B, PRKAR2A, PRKAR2B, ADH1A, ADH1C, ADH4, ADH5, ADH6, ADH7, SHMT1, SHMT2, AMT, GLDC, DLD, GCSH, PDHA1, PDHB, ACACA, ACACB, ME2, ME3, PCK1, PCK2, ACSM1, ACSM2A, ACSM2B, ACSM3, ACSM5, ACSM6, ACSM4, ACADS, ACADM, ACADL, ACADVL, CPT1A, CPT1B, CPT1C, ACAA1, ACAA2, ACAT1, ACAT2, HMGCS1, HMGCS2, BDH1, BDH2, OXCT1, OXCT2, ACO1, ACO2, IDH1, IDH2, IDH3A, IDH3B, GLUD1, GLUD2, SUCLG1, SUCLG2, PCCA, PCCB, HK1, HK2, HK3, GPAM, GPAT2, GPAT3, GPAT4, AGPAT1, AGPAT2, AGPAT3, AGPAT4, AGPAT5, PLPP1, PLPP2, PLPP3, DGAT1, DGAT2, CDS1, CDS2, PPP1R3B, PPP1R3G, GCK, G6PD, GPI, ALDOA, GAPDH, BPGM, PGLS, PGD, RPIA, RPE, TALDO1, AKR1B1, SORD, KHK, MPI, ALDOB, TKFC, GK, GPD1, GPD2, PHGDH, GALE, GALT, UGDH, PSAT1, SDS, ME1, GPT, MCAT, OXSM, HSD17B8, MECR, CPT2, HADH, HMGCL, CS, ACLY, OGDH, MDH1, MDH2, GOT1, GOT2, FH, SDHA, SUCLA2, MMUT, MCEE, TKT, EHHADH, MBOAT7, CDIPT, GCKR

Small molecules and drugs: Butyryl-ACP, Fatty Acid, glucose, glucose-6-phosphate, 6-phosphogluconolactone, 6-phosphogluconate, fructose-1,6-bisphosphate, hydron, 1,3-bisphosphoglycerate, 3-phosphoglycerate, 2,3-bisphosphoglycerate, 2-phosphoglycerate, phosphoenolpyruvate, fructose-2,6-bisphosphate, insulin, glucagon, fibulose-5-phosphate, xylulosse-5-phosphate, ribose-5-phosphate, sedoheptulose-7-phosphate, erythrose-4-phosphate, pyruvate, sorbitol, fructose, fructose-1-phosphate, glucose-1-phosphate, mannose-6-phosphate, mannose, dihydroxyacetone-phosphate, glyceraldehyde, glycerol-3-phosphate, glycerol, 3-phospho-hydroxy-pyruvate, galactose-1-phosphate, galactose, udp-glucose, udp-galactose, lactose, glycogen, udp-glucuronate, 3-phosphoserine, glyceralaldehyde-3-phosphate, serine, acetaldehyde, ethanol, acetate, lactate, glycin, methylene-fh4, threonine, malonyl-acp, hmg-coa, acetoacetyl-coa, malonyl-coa, oxalacetate, citrate, aconitate, isocitrate, succinate, malate, fumarate, acetoacetyl-acp, aspartate, alanin, 3-β-hydroxybutyryl-acp, beutenonyl-acp, diphosphate, amp, enoyl-coa, acylcarnitin, ketoacyl-coa, hydroxyacyl-coa, acetoacetate, β-hydroxybutyrat, aceton, succinat, gutamate, (r)-methylmalonyl-coa, (s)-methylmalonyl-coa, propionyl-coa, ammonia, fh4, nh4, nadph, nadp+, nad+, nadh, phosphate, h2o, atp, adp, fructose-6-phosphate, co2, udp, alpha-ketogluatarate, glutamate, acetyl-coa, succinyl-coa, gdp, gtp, acp, coa, acyl-coa, fad, fadh2, carnitin, ammonium, lysophosphatidic acid, phosphatidic acid, diacylglycerol, TAG, AA-CoA, AA-PI, LPI, palmitic acid, CDP-DAG, PI-OA, AA

Outcomes and processes: ketogenic acid synthesis, glycolysis, glycogen synthesis, gluconeogenese, glycogenolyse, fatty acid synthesis, beta oxidation, Lipogenesis